# TRPT1
Organism: Homo sapiens
Identifier: Q86TN4
Protein name: tRNA 2'-phosphotransferase 1

Regulation collected from pathway and interaction resources:
AR (Androgen receptor) regulates transcription of TRPT1 [HTRIdb; PMID 20610535]
Binding partners, no direction known: TRAF2 [HPRD, HuRI, SPIKE; PMID 16189514]

Intercellular roles and location: intracellular